ubiquinol-10 biosynthesis (early decarboxylation)

Source: MetaCyc pathway diagram

Identifier: PWY-5857

Processes:
1. 4-hydroxybenzoate + all-trans-decaprenyl diphosphate => diphosphate + 3-decaprenyl-4-hydroxybenzoate
   catalysed by: 4-hydroxybenzoate polyprenyltransferase [membrane]; UbiA
2. 3-decaprenyl-4-hydroxybenzoate + H+ => 2-decaprenylphenol + CO2
   catalysed by: UbiD
3. O2 + NADPH + H+ + 2-decaprenylphenol => H2O + NADP+ + 3-(all-trans-decaprenyl)benzene-1,2-diol
   catalysed by: RSP_1492
4. 3-(all-trans-decaprenyl)benzene-1,2-diol + SAM => 6-(all-trans-decaprenyl)-2-methoxy-phenol + H+ + SAH
   catalysed by: UbiG
5. H+ + NADPH + O2 + 6-(all-trans-decaprenyl)-2-methoxy-phenol => NADP+ + H2O + all trans-decaprenyl-2-methoxy-6-1,4-benzoquinol
   catalysed by: RSP_1492
6. all trans-decaprenyl-2-methoxy-6-1,4-benzoquinol + SAM => H+ + 6-methoxy-3-methyl-2-all-trans-decaprenyl-1,4-benzoquinol + SAH
   catalysed by: ubiquinone biosynthesis methyltransferase COQ5; UbiE
7. O2 + A(H2) + 6-methoxy-3-methyl-2-all-trans-decaprenyl-1,4-benzoquinol => H2O + 3-demethylubiquinol-10 + A
   catalysed by: RSP_1869; 5-demethoxyubiquinol 5-hydroxylase [mitochondrion]
8. SAM + 3-demethylubiquinol-10 => ubiquinol-10 + H+ + SAH
   catalysed by: hexaprenyldihydroxybenzoate methyltransferase [mitochondrial inner membrane]; UbiG
